Pathway: lipoprotein biosynthesis (signal peptide cleavage)
Organism: Clostridium novyi (strain NT)

Class: Protein modification

Member: Lipoprotein signal peptidase, gene lspA (NT01CX_1951), UniProt A0Q072, EC 3.4.23.36
  Release of signal peptides from bacterial membrane prolipoproteins. Hydrolyzes -Xaa-Yaa-Zaa-|-(S,diacylglyceryl)Cys-, in which Xaa is hydrophobic (preferably Leu), and Yaa (Ala or Ser) and Zaa (Gly or Ala) have small, neutral side chains.
  Location: Cell membrane; Multi-pass membrane protein
  Function: This protein specifically catalyzes the removal of signal peptides from prolipoproteins.
  Evidence for the pathway: by sequence model
